Pathway figure: Diagrammatic representation of the signalling pathways activated in the unfolded protein response following ER stress
Paper: Placental Endoplasmic Reticulum Stress and Oxidative Stress in the Pathophysiology of Unexplained Intrauterine Growth Restriction and Early Onset Preeclampsia. G.J. Burton, et al. Placenta. 2009 Mar;30(Suppl):43-48. PMC2684656, Fig. 1
Candidate Homo sapiens genes, from OCR of the figure and alias matching: TF, ATF6, TRAF2, EIF2A

Caption: Diagrammatic representation of the signalling pathways activated in the unfolded protein response following ER stress. The sensor molecules, PKR-like endoplasmic reticulum kinase (PERK), inositol-requiring 1 (Ire1) and activating transcription factor 6 (ATF6), are transmembrane proteins normally held inactive by the binding of GRP78/BiP, but are released when the GRP78 preferentially binds to misfolded proteins accumulating in the ER lumen. The UPR aims to restore homeostasis within the ER, but there are also links to the inflammatory response through the Ire1 pathway and TNF receptor-associated factor 2 (TRAF2).
